MNXR99062: D-Fructose 2-phosphate phosphatase

Reaction: beta-D-fructose 2-phosphate + H2O = Beta-D-fructose + phosphate
Not balanced or not checked.
Compounds:
- beta-D-fructose 2-phosphate (MNXM3220; chebi:57267), C6H11O9P, charge -2, SMILES O=P([O-])([O-])O[C@]1(CO)O[C@H](CO)[C@@H](O)[C@@H]1O
- H2O (WATER; mnx:WATER), H2O, charge 0, SMILES [H]O[H]
- Beta-D-fructose (MNXM729618; biggM:fru_B)
- phosphate (MNXM9; chebi:43474), HO4P, charge -2, SMILES [H]OP(=O)([O-])[O-]

The same reaction in each source database:
- BiGG F2PP (D-Fructose 2-phosphate phosphatase): Beta-D-fructose + Phosphate = Beta-D-fructose 2-phosphate + H2O H2O
